UMP biosynthesis via salvage pathway in Aquifex aeolicus (strain VF5)

Class: Pyrimidine metabolism

Sub-pathway: UMP from uracil
Step 1 of 1: Uracil phosphoribosyltransferase, gene upp (aq_2163), UniProt O67914, EC 2.4.2.9
  UMP + diphosphate = 5-phospho-alpha-D-ribose 1-diphosphate + uracil [RHEA:13017]
  Cofactors: Mg(2+)
  Regulation: Allosterically activated by GTP.
  Function: Catalyzes the conversion of uracil and 5-phospho-alpha-D-ribose 1-diphosphate (PRPP) to UMP and diphosphate.
  Evidence for the pathway: by sequence model
